Activation, AhR leads to Over-expression of PD-L1 in cancer cells
Key event relationship 3533, AOP-Wiki
Upstream event: Activation, AhR
Downstream event: Over-expression of PD-L1 in cancer cells

Part of:
- AhR activation leading to cancer progression via immunosuppression (AOP 578)

Weight of evidence:
An increase in AHR activity in both immune cells and tumor cells is linked with a higher expression of PD-L1 (Fang et al., 2021; Jiang et al., 2024).
Numerous studies have shown that the activation of AHR by its ligands, such as TCDD or kynurenine, can be linked to an overexpression of PD1 (Liu et al., 2018; Helou et al., 2023) and PD-L1 in cancer cells (Kenison et al., 2021; Han et al., 2023; Snyder et al., 2025). Also, Han et al. (2023) demonstrated by chromatin immunoprecipitation (ChIP) that AHR binds to the PD-L1 promoter and controls its transcription in non-small cell lung cancer (NSCLC) (Han et al., 2023).
A study also observed a self-activation loop of the AHR signaling pathway through IDO1 and kynurenine; thus, IDO1 is also a key element in the activation of AHR and, consequently, the overexpression of PD-L1 in cancer cells (Snyder et al., 2025). Amobi-McCloud et al. (2021) demonstrated an increase in IDO1 expression in tumor-infiltrating CTLs, macrophages, and non-cancer cells from mouse ovarian cancer. With results showing an increase in the PD1+ cells measured by cell cytometry in T lymphocytes, the authors conclude an activation of the PD1/PD-L1 axis mediated by the AHR pathway through the increase of IDO1 expression (Amobi-McCloud et al., 2021).

References:
Amobi-McCloud, A., Muthuswamy, R., Battaglia, S. et al. (2021). IDO1 Expression in Ovarian Cancer Induces PD-1 in T Cells via Aryl Hydrocarbon Receptor Activation. Front Immunol 12, 678999. https://doi.org/10.3389/fimmu.2021.678999.
Fang, W., Zhou, T., Shi, H. et al. (2021). Progranulin induces immune escape in breast cancer via up-regulating PD-L1 expression on tumor-associated macrophages (TAMs) and promoting CD8+ T cell exclusion. J Exp Clin Cancer Res 40, 4. https://doi.org/10.1186/s13046-020-01786-6.
Han, S.-C., Wang, G.-Z., Yang, Y.-N. et al. (2023). Nuclear AhR and membranous PD-L1 in predicting response of non-small cell lung cancer to PD-1 blockade. Signal Transduct Target Ther 8, 191. https://doi.org/10.1038/s41392-023-01416-5.
Helou, D. G., Quach, C., Fung, M. et al. (2023). Human PD-1 agonist treatment alleviates neutrophilic asthma by reprogramming T cells. J Allergy Clin Immunol 151, 526-538.e8. https://doi.org/10.1016/j.jaci.2022.07.022.
Jiang, X., Wang, J., Lin, L. et al. (2024). Macrophages promote pre-metastatic niche formation of breast cancer through aryl hydrocarbon receptor activity. Signal Transduct Target Ther 9, 352. https://doi.org/10.1038/s41392-024-02042-5.
Kenison, J. E., Wang, Z., Yang, K. et al. (2021). The aryl hydrocarbon receptor suppresses immunity to oral squamous cell carcinoma through immune checkpoint regulation. Proc Natl Acad Sci U S A 118, e2012692118. https://doi.org/10.1073/pnas.2012692118.
Liu, Y., Liang, X., Dong, W. et al. (2018). Tumor-Repopulating Cells Induce PD-1 Expression in CD8+ T Cells by Transferring Kynurenine and AhR Activation. Cancer Cell 33, 480-494.e7. https://doi.org/10.1016/j.ccell.2018.02.005.
Snyder, M., Wang, Z., Lara, B. et al. (2025). The aryl hydrocarbon receptor controls IFN-γ-induced immune checkpoints PD-L1 and IDO via the JAK/STAT pathway in lung adenocarcinoma. J Immunol, vkae023. https://doi.org/10.1093/jimmun/vkae023.